ModelSEED biochemistry: compounds

Escherichia coli serotype O:86 O antigen (cpd46144): formula C157H257N6O79P2R, charge -2; SMILES *O[C@H]1[C@@H](O)[C@H](O)[C@H](O[C@H]2[C@H](O[C@H]3[C@@H](O)[C@@H](CO)O[C@H](O[C@H]4[C@@H](O)[C@@H](CO)O[C@@H](O[C@H]5[C@@H](O)[C@H](O)[C@H](O[C@H]6[C@H](O[C@H]7[C@@H](O)[C@@H](CO)O[C@H](O[C@H]8[C@@H](O)[C@@H](CO)O[C@@H](O[C@H]9[C@@H](O)[C@H](O)[C@H](O[C@H]%10[C@H](O[C@H]%11[C@@H](O)[C@@H](CO)O[C@H](O[C@H]%12[C@@H](O)[C@@H](CO)O[C@H](OP(=O)([O-])OP(=O)([O-])OC/C=C(/C)CC/C=C(/C)CC/C=C(/C)CC/C=C(/C)CC/C=C(/C)CC/C=C(/C)CC/C=C(/C)CC/C=C(/C)CC/C=C(\C)CC/C=C(\C)CCC=C(C)C)[C@@H]%12NC(C)=O)[C@@H]%11NC(C)=O)O[C@H](CO)[C@H](O)[C@@H]%10O[C@H]%10O[C@H](CO)[C@H](O)[C@H](O)[C@H]%10O)O[C@H]9C)[C@@H]8NC(C)=O)[C@@H]7NC(C)=O)O[C@H](CO)[C@H](O)[C@@H]6O[C@H]6O[C@H](CO)[C@H](O)[C@H](O)[C@H]6O)O[C@H]5C)[C@@H]4NC(C)=O)[C@@H]3NC(C)=O)O[C@H](CO)[C@H](O)[C@@H]2O[C@H]2O[C@H](CO)[C@H](O)[C@H](O)[C@H]2O)O[C@H]1C; synonyms beta(1->4){alpha-D-Gal-(1->3)-(alpha-L-Fuc-(1->2))-beta-D-Gal-(1->3)-alpha-D-GalNAc-(1->3)-alpha-D-GalNAc}-PP-Und; beta(1->4){alpha-D-galactosyl-(1->3)-[alpha-L-fucosyl-(1->2)]-beta-D-galactosyl-(1->3)-N-acetyl-alpha-D-galactosaminyl-(1->3)-N-acetyl-alpha-D-galactosaminyl}diphospho-ditrans,octacis-undecaprenol; MetaCyc CPD-24014; reaction: 2 alpha-D-Gal-(1->3)-(alpha-L-Fuc-(1->2))-beta-D-Gal-(1->3)-alpha-D-GalNAc-(1->3)-alpha-D-GalNAc-diphospho-ditrans,octacis-undecaprenol <=> H+ + Bactoprenyl diphosphate + Escherichia coli serotype O:86 O antigen (rxn60038)
Escherichia coli serotype O:71 O antigen (cpd46145): formula C157H245N6O70P2R, charge -2; SMILES *O[C@H]1[C@H](NC(C)=O)[C@@H](O)[C@@H](O[C@H]2[C@@H](O)[C@H](O[C@@H]3[C@H](OC(C)=O)[C@@H](OC(C)=O)[C@H](O[C@H]4[C@@H](O)[C@@H](CO)O[C@H](O[C@H]5[C@H](NC(C)=O)[C@@H](O)[C@@H](O[C@H]6[C@@H](O)[C@H](O[C@@H]7[C@H](OC(C)=O)[C@@H](OC(C)=O)[C@H](O[C@H]8[C@@H](O)[C@@H](CO)O[C@H](O[C@H]9[C@H](NC(C)=O)[C@@H](O)[C@@H](O[C@H]%10[C@@H](O)[C@H](O[C@@H]%11[C@H](OC(C)=O)[C@@H](OC(C)=O)[C@H](O[C@H]%12[C@@H](O)[C@@H](CO)O[C@H](OP(=O)([O-])OP(=O)([O-])OC/C=C(/C)CC/C=C(/C)CC/C=C(/C)CC/C=C(/C)CC/C=C(/C)CC/C=C(/C)CC/C=C(/C)CC/C=C(/C)CC/C=C(\C)CC/C=C(\C)CCC=C(C)C)[C@@H]%12NC(C)=O)O[C@@H]%11CO)O[C@@H](C)[C@@H]%10OC(C)=O)O[C@@H]9C)[C@@H]8NC(C)=O)O[C@@H]7CO)O[C@@H](C)[C@@H]6OC(C)=O)O[C@@H]5C)[C@@H]4NC(C)=O)O[C@@H]3CO)O[C@@H](C)[C@@H]2OC(C)=O)O[C@@H]1C; synonyms alpha-(1->4)-[N-3-acetyl-beta-D-quinovosaminyl-(1->3)-4-O-acetyl-alpha-L-rhamnopyranosyl-(1->4)-2/3-O-acetyl-beta-D-galactopyranosyl-(1->3)-[beta-D-glucopyranosyl-(1->4)]-N-acetyl-alpha-D-galactosaminyl]n-diphospho-ditrans,octacis-undecaprenol; alpha-(1->4)-[alpha-D-Qui3NAc-(1->3)-4Ac-alpha-L-Rha-(1->4)-beta-2/3-Ac-D-Gal-(1->3)-[beta-D-Glc-(1->4)]-alpha-D-GalNAc]n-PP-Und; MetaCyc CPD-24193; reaction: 3 Acetyl-CoA + Escherichia coli serotype O:71/Salmonella enterica serotype O:28ac pre-O antigen <=> 3 CoA + Escherichia coli serotype O:71 O antigen (rxn57179)
Escherichia coli serotype O:117 O antigen (cpd46146): formula C157H257N6O79P2R, charge -2; SMILES *O[C@@H]1[C@H](O)[C@@H](NC(C)=O)[C@H](O[C@@H]2[C@@H](O)[C@H](C)O[C@@H](O[C@H]3[C@H](O)[C@@H](O)[C@@H](O[C@@H]4[C@H](O)[C@@H](O)[C@H](O[C@H]5[C@@H](O)[C@@H](CO)O[C@H](O[C@@H]6[C@H](O)[C@@H](NC(C)=O)[C@H](O[C@@H]7[C@@H](O)[C@H](C)O[C@@H](O[C@H]8[C@H](O)[C@@H](O)[C@@H](O[C@@H]9[C@H](O)[C@@H](O)[C@H](O[C@H]%10[C@@H](O)[C@@H](CO)O[C@H](O[C@@H]%11[C@H](O)[C@@H](NC(C)=O)[C@H](O[C@@H]%12[C@@H](O)[C@H](C)O[C@@H](O[C@H]%13[C@H](O)[C@@H](O)[C@@H](O[C@@H]%14[C@H](O)[C@@H](O)[C@H](O[C@H]%15[C@@H](O)[C@@H](CO)O[C@H](OP(=O)([O-])OP(=O)([O-])OC/C=C(/C)CC/C=C(/C)CC/C=C(/C)CC/C=C(/C)CC/C=C(/C)CC/C=C(/C)CC/C=C(/C)CC/C=C(/C)CC/C=C(\C)CC/C=C(\C)CCC=C(C)C)[C@@H]%15NC(C)=O)O[C@@H]%14CO)O[C@@H]%13CO)[C@@H]%12O)O[C@@H]%11CO)[C@@H]%10NC(C)=O)O[C@@H]9CO)O[C@@H]8CO)[C@@H]7O)O[C@@H]6CO)[C@@H]5NC(C)=O)O[C@@H]4CO)O[C@@H]3CO)[C@@H]2O)O[C@@H]1CO; synonyms alpha(1->4)[N-acetyl-beta-D-galactosaminyl-(1->3)-alpha-L-rhamnosyl-(1->4)-alpha-D-glucosyl-[1->4]-beta-D-galactosyl-[1->3]-N-acetyl-alpha-D-galactosamine]n-diphospho-ditrans,octacis-undecaprenol; alpha(1->4)[beta-D-GalNAc-(1->3)-alpha-L-Rha-(1->4)-alpha-D-Glc-(1->4)-beta-D-Gal-(1->3)-GalNAc]n-PP-Und; MetaCyc CPD-24108; reaction: 2 beta-D-GalNAc-(1->3)-alpha-L-Rha-(1->4)-alpha-D-Glc-(1->4)-beta-D-Gal-(1->3)-GalNAc-PP-Und <=> H+ + Bactoprenyl diphosphate + Escherichia coli serotype O:117 O antigen (rxn60626)
Salmonella enterica serotype O:9,46 O antigen (cpd46148): formula C127H209O58P2R, charge -2; SMILES *OC[C@H]1O[C@@H](O[C@@H]2[C@@H](O)[C@@H](O)[C@H](O[C@H]3[C@@H](O)[C@@H](CO)O[C@H](OC[C@H]4O[C@@H](O[C@@H]5[C@@H](O)[C@@H](O)[C@H](O[C@H]6[C@@H](O)[C@@H](CO)O[C@H](OC[C@H]7O[C@@H](O[C@@H]8[C@@H](O)[C@@H](O)[C@H](O[C@H]9[C@@H](O)[C@@H](CO)O[C@H](OP(=O)([O-])OP(=O)([O-])OC/C=C(/C)CC/C=C(/C)CC/C=C(/C)CC/C=C(/C)CC/C=C(/C)CC/C=C(/C)CC/C=C(/C)CC/C=C(/C)CC/C=C(\C)CC/C=C(\C)CCC=C(C)C)[C@@H]9O)O[C@H]8C)[C@@H](O)[C@@H](O[C@H]8O[C@H](C)[C@@H](O)C[C@@H]8O)[C@@H]7O)[C@@H]6O)O[C@H]5C)[C@@H](O)[C@@H](O[C@H]5O[C@H](C)[C@@H](O)C[C@@H]5O)[C@@H]4O)[C@@H]3O)O[C@H]2C)[C@@H](O)[C@@H](O[C@H]2O[C@H](C)[C@@H](O)C[C@@H]2O)[C@@H]1O; synonyms Salmonella enterica group D2 O antigen; alpha(1->6){[alpha-D-Tyv-(1->3)]-beta-D-Man-(1->4)-alpha-L-Rha-(1->3)-alpha-D-Gal}-PP-Und; alpha(1->6){[alpha-D-tyvelosyl-(1->3)]-beta-D-mannopyranosyl-(1->4)-alpha-L-rhamnopyranosyl-(1->3)-alpha-D-galactopyranosyl}-diphospholipid; MetaCyc CPD-24010; reaction: 2 alpha-D-Tyv-(1->3)-beta-D-Man-(1->4)-alpha-L-Rha-(1->3)-alpha-D-Gal-PP-Und <=> H+ + Bactoprenyl diphosphate + Salmonella enterica serotype O:9,46 O antigen (rxn60194)
Escherichia coli serotype O:1B O antigen/Salmonella enterica serotype O:42 O antigen (cpd46149): formula C157H257N6O76P2R, charge -2; SMILES *O[C@H]1[C@H](O)[C@@H](CO)O[C@@H](O[C@H]2[C@H](O[C@H]3[C@H](O[C@H]4[C@@H](O[C@H]5[C@H](O)[C@@H](CO)O[C@@H](O[C@H]6[C@H](O)[C@@H](CO)O[C@@H](O[C@H]7[C@H](O[C@H]8[C@H](O[C@H]9[C@@H](O[C@H]%10[C@H](O)[C@@H](CO)O[C@@H](O[C@H]%11[C@H](O)[C@@H](CO)O[C@@H](O[C@H]%12[C@H](O[C@H]%13[C@H](O[C@H]%14[C@@H](O[C@H]%15[C@H](O)[C@@H](CO)O[C@H](OP(=O)([O-])OP(=O)([O-])OC/C=C(/C)CC/C=C(/C)CC/C=C(/C)CC/C=C(/C)CC/C=C(/C)CC/C=C(/C)CC/C=C(/C)CC/C=C(/C)CC/C=C(\C)CC/C=C(\C)CCC=C(C)C)[C@@H]%15NC(C)=O)O[C@H](CO)[C@H](O)[C@@H]%14O)O[C@@H](C)[C@H](O)[C@H]%13O)O[C@@H](C)[C@H](O)[C@H]%12O)[C@H]%11NC(C)=O)[C@@H]%10NC(C)=O)O[C@H](CO)[C@H](O)[C@@H]9O)O[C@@H](C)[C@H](O)[C@H]8O)O[C@@H](C)[C@H](O)[C@H]7O)[C@H]6NC(C)=O)[C@@H]5NC(C)=O)O[C@H](CO)[C@H](O)[C@@H]4O)O[C@@H](C)[C@H](O)[C@H]3O)O[C@@H](C)[C@H](O)[C@H]2O)[C@H]1NC(C)=O; synonyms beta-(1->3)-[N-acetyl-beta-D-mannosaminyl-(1->2)-alpha-L-rhamnopyranosyl-(1->2)-alpha-L-rhamnopyranosyl-(1->2)-alpha-D-galactopyranosyl-(1->3)-N-acetyl-beta-D-glucosaminyl]n-diphospho-ditrans,octacis-undecaprenol; beta-(1->3)-[beta-D-ManNAc-(1->2)-alpha-L-Rha-(1->2)-alpha-L-Rha-(1->2)-alpha-D-Gal-(1->3)-beta-D-GlcNAc]n-PP-Und; MetaCyc CPD-24174; reaction: 2 beta-D-ManNAc-(1->2)-alpha-L-Rha-(1->2)-alpha-L-Rha-(1->2)-alpha-D-Gal-(1->3)-alpha-D-GlcNAc-PP-Und <=> H+ + Bactoprenyl diphosphate + Escherichia coli serotype O:1B O antigen/Salmonella enterica serotype O:42 O antigen (rxn59985)
Escherichia coli serotype O:55/Salmonella enterica serotype O:50 O antigen (cpd46151): formula C158H261N6O76P2R, charge -2; SMILES *C.CC(=O)N[C@H]1[C@H](OC[C@H]2O[C@@H](O[C@H]3[C@@H](O)[C@@H](CO)O[C@H](O[C@H]4[C@@H](O)[C@@H](CO)O[C@@H](OC[C@H]5O[C@@H](O[C@H]6[C@@H](O)[C@@H](CO)O[C@H](O[C@H]7[C@@H](O)[C@@H](CO)O[C@H](OP(=O)([O-])OP(=O)([O-])OC/C=C(/C)CC/C=C(/C)CC/C=C(/C)CC/C=C(/C)CC/C=C(/C)CC/C=C(/C)CC/C=C(/C)CC/C=C(/C)CC/C=C(\C)CC/C=C(\C)CCC=C(C)C)[C@@H]7NC(C)=O)[C@@H]6O)[C@H](NC(C)=O)[C@@H](O[C@@H]6O[C@H](CO)[C@H](O)[C@H](O)[C@H]6O[C@@H]6O[C@@H](C)[C@@H](O)C[C@@H]6O)[C@@H]5O)[C@@H]4NC(C)=O)[C@@H]3O)[C@H](NC(C)=O)[C@@H](O[C@@H]3O[C@H](CO)[C@H](O)[C@H](O)[C@H]3O[C@@H]3O[C@@H](C)[C@@H](O)C[C@@H]3O)[C@@H]2O)O[C@H](CO)[C@H](O)[C@@H]1O[C@H]1O[C@H](CO)[C@H](O)[C@H](O[C@@H]2O[C@H](CO)[C@@H](O)[C@H](O[C@@H]3O[C@H](CO)[C@H](O)[C@H](O)[C@H]3O[C@@H]3O[C@@H](C)[C@@H](O)C[C@@H]3O)[C@H]2NC(C)=O)[C@H]1O; synonyms Salmonella enterica group Z O antigen; Salmonella enterica serotype O:50 O antigen; beta(1->6)[alpha-L-Col-(1->2)-beta-D-Gal-(1->3)-beta-D-GlcNAc-(1->3)-alpha-D-Gal-(1->3)-GalNAc]n-PP-Und; beta(1->6)[alpha-L-colitosyl-(1->2)-beta-D-galactosyl-(1->3)-N-acetyl-beta-D-glucosaminyl-(1->3)-alpha-D-galactosyl-(1->3)-N-acetyl-alpha-D-galactosamine]n-diphospho-ditrans,octacis-undecaprenol; MetaCyc CPD-24097; reaction: 2 alpha-L-Col-(1->2)-beta-D-Gal-(1->3)-beta-D-GlcNAc-(1->3)-alpha-D-Gal-(1->3)-GalNAc-PP-Und <=> H+ + Bactoprenyl diphosphate + Escherichia coli serotype O:55/Salmonella enterica serotype O:50 O antigen (rxn57451)
Escherichia coli serotype O:183 O antigen (cpd46155): formula C166H263N3O97P2R, charge -5; SMILES *O[C@@H]1[C@@H](O)[C@@H](OC[C@H]2O[C@H](O[C@@H]3[C@@H](O[C@H]4[C@@H](O)[C@@H](CO)O[C@@H](O[C@@H]5[C@@H](O)[C@@H](OC[C@H]6O[C@H](O[C@@H]7[C@@H](O[C@H]8[C@@H](O)[C@@H](CO)O[C@@H](O[C@@H]9[C@@H](O)[C@@H](OC[C@H]%10O[C@H](O[C@@H]%11[C@@H](O[C@H]%12[C@@H](O)[C@@H](CO)O[C@H](OP(=O)([O-])OP(=O)([O-])OC/C=C(/C)CC/C=C(/C)CC/C=C(/C)CC/C=C(/C)CC/C=C(/C)CC/C=C(/C)CC/C=C(/C)CC/C=C(/C)CC/C=C(\C)CC/C=C(\C)CCC=C(C)C)[C@@H]%12NC(C)=O)O[C@H](CO)[C@@H](O)[C@@H]%11O)[C@@H](O)[C@@H](O)[C@@H]%10O)O[C@H](CO)[C@@H]9O[C@@H]9O[C@H](C(=O)[O-])[C@@H](O[C@H]%10O[C@H](CO)[C@@H](O)[C@H]%10O)[C@H](O)[C@H]9O)[C@@H]8NC(C)=O)O[C@H](CO)[C@@H](O)[C@@H]7O)[C@@H](O)[C@@H](O)[C@@H]6O)O[C@H](CO)[C@@H]5O[C@@H]5O[C@H](C(=O)[O-])[C@@H](O[C@H]6O[C@H](CO)[C@@H](O)[C@H]6O)[C@H](O)[C@H]5O)[C@@H]4NC(C)=O)O[C@H](CO)[C@@H](O)[C@@H]3O)[C@@H](O)[C@@H](O)[C@@H]2O)O[C@H](CO)[C@@H]1O[C@@H]1O[C@H](C(=O)[O-])[C@@H](O[C@H]2O[C@H](CO)[C@@H](O)[C@H]2O)[C@H](O)[C@H]1O; synonyms Shigella boydii serotype 10 O antigen; beta(1->3)-[beta-D-Ribf-(1->4)-beta-D-GlcA-(1->4)-alpha-D-Gal-(1->6)-alpha-D-Man-(1->2)-alpha-D-Man-(1->3)-beta-D-GalNAc]n-PP-Und; beta(1->3)-[beta-D-ribofuranosyl-(1->4)-beta-D-glucuronosyl-(1->4)-alpha-D-galactopyranosyl-(1->6)-alpha-D-mannopyranosyl-(1->3)-alpha-D-mannopyranosyl-(1->3)-N-acetyl-beta-D-galactosaminyl]ndiphospho-ditrans,octacis-undecaprenol; MetaCyc CPD-24160; reaction: 2 beta-D-Ribf-(1->4)-beta-D-GlcA-(1->4)-alpha-D-Gal-(1->6)-alpha-D-Man-(1->2)-alpha-D-Man-(1->3)-alpha-D-GalNAc-PP-Und <=> H+ + Bactoprenyl diphosphate + Escherichia coli serotype O:183 O antigen (rxn59695)
Escherichia coli serotype O:104 O antigen (cpd46157): formula C160H248N6O82P2R, charge -5; SMILES *O[C@@H]1[C@H](O)[C@@H](O)[C@@H](O[C@H]2C[C@](O[C@H]3[C@@H](O)[C@@H](CO)O[C@@H](O[C@H]4[C@@H](O)[C@@H](CO)O[C@@H](O[C@@H]5[C@H](O)[C@@H](O)[C@@H](O[C@H]6C[C@](O[C@H]7[C@@H](O)[C@@H](CO)O[C@@H](O[C@H]8[C@@H](O)[C@@H](CO)O[C@@H](O[C@@H]9[C@H](O)[C@@H](O)[C@@H](O[C@H]%10C[C@](O[C@H]%11[C@@H](O)[C@@H](CO)O[C@@H](O[C@H]%12[C@@H](O)[C@@H](CO)O[C@H](OP(=O)([O-])OP(=O)([O-])OC/C=C(/C)CC/C=C(/C)CC/C=C(/C)CC/C=C(/C)CC/C=C(/C)CC/C=C(/C)CC/C=C(/C)CC/C=C(/C)CC/C=C(\C)CC/C=C(\C)CCC=C(C)C)[C@@H]%12NC(C)=O)[C@@H]%11O)(C(=O)[O-])O[C@@H]([C@H](OC(C)=O)[C@H](O)COC(C)=O)[C@@H]%10NC(C)=O)O[C@@H]9CO)[C@@H]8NC(C)=O)[C@@H]7O)(C(=O)[O-])O[C@@H]([C@H](OC(C)=O)[C@H](O)COC(C)=O)[C@@H]6NC(C)=O)O[C@@H]5CO)[C@@H]4NC(C)=O)[C@@H]3O)(C(=O)[O-])O[C@@H]([C@H](OC(C)=O)[C@H](O)COC(C)=O)[C@@H]2NC(C)=O)O[C@@H]1CO; synonyms beta(1->4)[alpha-D-Gal-(1->4)-alpha-Neu5,7,9Ac3-(2->3)-beta-D-galactosyl-(1->3)-N-acetyl-D-galactosaminyl]n-diphospho-ditrans,octacis-undecaprenol; beta(1->4)[alpha-D-galactopyranosyl-(1->4)-alpha-N,7,9-triacetyl-neuraminosyl-((2->3)-beta-D-Gal-(1->3)-D-GalNAc]n-diphospho-ditrans,octacis-undecaprenol; MetaCyc CPD-24051; reaction: 2 alpha-D-Gal-(1->4)-alpha-Neu5,7,9Ac3-(2->3)-beta-D-galactosyl-(1->3)-N-acetyl-alpha-D-galactosaminyl-PP-Und <=> H+ + Bactoprenyl diphosphate + Escherichia coli serotype O:104 O antigen (rxn59725)